MNXR195031: phospholipase A2

Reaction: 10-Pyren-1-yldecanoic acid (MNXM1133053) + 1-Palmitoylglycero-3-monomethyl phosphatidic acid (MNXM1137355) = 1-Palmitoyl-2-(10-pyrenyldecanoyl)-sn-glycero-3-monomethyl phosphatidic acid (MNXM1137356) + H2O (WATER)
Not balanced or not checked.
EC numbers: 3.1.1.4 (phospholipase A2)

The same reaction in each source database:
- SABIO-RK 15616: H2O + 1-Palmitoyl-2-(10-pyrenyldecanoyl)-sn-glycero-3-monomethyl phosphatidic acid = 1-Palmitoylglycero-3-monomethyl phosphatidic acid + 10-Pyren-1-yldecanoic acid
